Hydrocortisone
Macaca fascicularis, Comparative Toxicogenomics Database, MeSH D006854

Effects on cell and tissue processes:
- [Ketoconazole affects steroid biosynthetic process] which results in decreased abundance of Hydrocortisone, in Blood (PMID 31474739)
- [Metyrapone affects steroid biosynthetic process] which results in decreased abundance of Hydrocortisone, in Blood (PMID 31474739)
